YbbB regulon
Bacillus subtilis 168, DBTBS 4.1

One-component regulator; Btr(YbbB) binds to apo-bacillibactin and Fe-bacillibactin, and increase the ability of transcriptional activator.

Factor type: AraC family
Positions: relative to the transcription start

Activated targets (1):
Operon feuABC-ybbA
  - feuA, ferri-bacillibactin-binding lipoprotein: SigA promoter, site GGAGATTGTCCATGATAAATCAGGAATTTGTCCATGGTGTT at -70:-30, Gaballa A, et al. (2007): GS FT DB
